Functions of CDK4/Cyclin D and CDK5/p25
Targeting Cyclin-Dependent Kinases in Human Cancers: From Small Molecules to Peptide Inhibitors. Marion Peyressatre, et al. Cancers (Basel). 2015 Mar;7(1):179-237. PMC4381256, F2

Functions of CDK4/Cyclin D and CDK5/p25. (A) Function and regulation of CDK4/cyclin D: The expression of cyclin D (orange) via mitogenic signals leads to its association with CDK4 (blue) and formation of the complex. The binding with Cip/Kip proteins (light purple) is required for complex assembly and its nuclear localization. The activity of CDK4/cyclin D activity is negatively regulated by interaction with the INK4 protein family (pink). Once activated, CDK4/cyclin D regulates the progression through G1 phase and the transition into S phase. CDK4/cyclin D phosphorylates the retinoblastoma protein (Rb) (dark purple) inducing the derepression of E2F transcription factors (green) which allows the transcription of genes which are required for G1/S transition; (B) Different functions of CDK5 in the nervous system and schematic representation of CDK5 regulation through cleavage of p35 to p25 at the cellular membrane; when CDK5/p35 binds p27 and E2F1 and DP1 in the nucleus, the cell cycle is inactivated. When p27 is degraded CDK5/p35 returns to the cytoplasm and the cell death pathway is inactivated.
